Reaction: NADH (MNXM10) + H(+) (MNXM1) + 2-dehydro-D-gluconate (MNXM582) = D-gluconate (MNXM341) + NAD(+) (MNXM8)
Mass and charge balanced.
Compounds:
- NADH (MNXM10; chebi:57945), C21H27N7O14P2, charge -2, SMILES NC(=O)C1=CN([C@@H]2O[C@H](COP(=O)([O-])OP(=O)([O-])OC[C@H]3O[C@@H](N4C=NC5=C4N=CN=C5N)[C@H](O)[C@@H]3O)[C@@H](O)[C@H]2O)C=CC1
- H(+) (MNXM1; mnx:PROTON), H, charge 1, SMILES [H+]
- 2-dehydro-D-gluconate (MNXM582; chebi:16808), C6H9O7, charge -1, SMILES O=C([O-])C(=O)[C@@H](O)[C@H](O)[C@H](O)CO
- D-gluconate (MNXM341; chebi:18391), C6H11O7, charge -1, SMILES O=C([O-])[C@H](O)[C@@H](O)[C@H](O)[C@H](O)CO
- NAD(+) (MNXM8; chebi:57540), C21H26N7O14P2, charge -1, SMILES NC(=O)C1=CC=C[N+]([C@@H]2O[C@H](COP(=O)([O-])OP(=O)([O-])OC[C@H]3O[C@@H](N4C=NC5=C4N=CN=C5N)[C@H](O)[C@@H]3O)[C@@H](O)[C@H]2O)=C1

The same reaction in each source database:
- BiGG: D-Gluconate + Nicotinamide adenine dinucleotide = H+ + Nicotinamide adenine dinucleotide - reduced + 2-Dehydro-D-gluconate
- ModelSEED: NADH + H+ + 2-Dehydro-D-gluconate = NAD + GLCN

Names: 2-dehydro-D-gluconate reductase (NADH); 2DGLCNRx

Source identifiers: BiGG 2DGLCNRx, ModelSEED rxn07967
MetaNetX MNXR94783
